Pathway figure: Salient features of host pathways and mechanisms in the Mtb infection models
Paper: Insights into the host response to ‘dormant’ Mycobacterium tuberculosis utilizing ‘Vitamin C-induced dormant Mtb’ THP-1 cell infection model. Kiran Kumari, et al. BMC Genomics. 2026;27(NA). PMC12931094, F5
Possible Homo sapiens genes, matched automatically to the figure's text: ATR, MDM4, PIGS, FAS, BID, CASP6, CCND2, CDK4, CDK2, CUTA

Caption: Salient features of host pathways and mechanisms in the Mtb infection models. a Unique for the ‘Vit C-induced Dormant Mtb’ model: (1) Suppression of DNA repair and replication: In response to DNA damage, ATR activates DNA damage repair mechanism via the FA pathway. The inhibition of genes in the FA and HR pathway indicated an impaired host DNA repair machinery hence hindering the genomic integrity of the cell. Additionally, HR participates in DNA replication and its downregulation suggested lack of this crucial event while cell proliferation. (2) Enhancement in antigen processing and presentation: Induced expression of CIITA led to enhance MHC class II transcription that could present antigenic peptide to CD4+ T cells, resulting in T cell activation and initiation of immune response to restrain the bacterial burden. b Common between the ‘Vit C-induced Dormant Mtb’ and ‘Active Mtb’ models: (1) Inhibition of p53 signaling: In response to stress stimuli, p53 is activated via phosphorylation by ATR or CHK1, promoting the expression of target genes including pro-apoptotic factors. Downregulation of ATR, CHK1 and p53 transcriptional targets indicated suppression of p53-mediated apoptosis. Additionally, upregulation of MDMX suggested MDMX-mediated control of p53. (2) Downregulation of apoptosis: The repression of crucial apoptosis-promoting factors along with induction of anti-apoptotic genes negative regulators of pro-apoptotic factors, pointed suppression of apoptosis and cell survival. (3) Cell cycle arrest at G0/G1 phase, and (4) Suppression of DNA replication: Downregulation of E2F, DP-1/2, along with genes involved in subsequent phases and DNA replication machinery indicated blockage of cell cycle progression at G1 phase and DNA replication. Moreover, induction of p57 expression that tightly binds to several cyclin/CDK complexes suggested negative regulation of cell proliferation, leading to G0/G1 cell cycle arrest. (5) Tryptophan depletion and immune suppression: IDO and TDO enzymes catalyzes catabolism of tryptophan into kynurenine which indicated host tryptophan depletion, T cell proliferation inhibition and immune suppression by Treg cells, promoting Mtb persistence
